RmgR regulon
Bacillus pumilus SAFR-032, RegPrecise 3

Biological process: Rhamnogalacturonides utilization
Regulator family: AraC
Regulator locus tag: BPUM_2661
Regulog: RmgR - Bacillales
Regulator type: Transcription factor
Regulation mode: activator
Size: 5 genes in 1 operons
Method: comparative genomics reconstruction; positions are relative to the first gene's start codon

Regulated operons:
Operon yteP-rhiN2-yteS-yteT-yteU
  Sites: CCATTT-(12)-TCTTTT at -223 (score 6.7); TCATTT-(13)-TCATTT at -155 (score 8.2)
  yteP (BPUM_2660): Predicted unsaturated rhamnogalacturonyl ABC transporter, permease component 1
  rhiN2 (BPUM_2659): Rhamnogalacturonyl hydrolase (EC 3.2.1.172)
  yteS (BPUM_2658): putative lipoprotein required for rhamnogalaturonan degradation
  yteT (BPUM_2657): Putative dehydrogenase of rhamnogalaturonan degradation
  yteU (BPUM_2656): Putative membrane enzyme for rhamnogalaturonan degradation
